Organism: Emericella variecolor NBRC 32302
Core enzymes: chimeric TS

Genes, in cluster order
- EvVS (BAT32888.1): terpene synthase EvVS

References: PMID 26546087, doi:10.1002/anie.201509263

The cluster makes variediene (FunBGCs FBGC00008).